MNXR118977: reaction in the MetaNetX namespace

Reaction: sulfonopine (MNXM149201) + NADP(+) (MNXM5) + H2O (WATER) = H(+) (MNXM1) + pyruvate (MNXM23) + S-methyl-L-methionine (MNXM681265) + NADPH (MNXM738702)
Mass and charge balanced.
Compounds:
- sulfonopine (MNXM149201; metacycM:CPD-15781), C9H17NO4S, charge 0, SMILES CC([NH2+][C@@H](CC[S+](C)C)C(=O)[O-])C(=O)[O-]
- NADP(+) (MNXM5; chebi:58349), C21H25N7O17P3, charge -3, SMILES NC(=O)C1=CC=C[N+]([C@@H]2O[C@H](COP(=O)([O-])OP(=O)([O-])OC[C@H]3O[C@@H](N4C=NC5=C4N=CN=C5N)[C@H](OP(=O)([O-])[O-])[C@@H]3O)[C@@H](O)[C@H]2O)=C1
- H2O (WATER; mnx:WATER), H2O, charge 0, SMILES [H]O[H]
- H(+) (MNXM1; mnx:PROTON), H, charge 1, SMILES [H+]
- pyruvate (MNXM23; chebi:15361), C3H3O3, charge -1, SMILES CC(=O)C(=O)[O-]
- S-methyl-L-methionine (MNXM681265; chebi:58252), C6H14NO2S, charge 1, SMILES C[S+](C)CC[C@H]([NH3+])C(=O)[O-]
- NADPH (MNXM738702; chebi:57783), C21H26N7O17P3, charge -4, SMILES NC(=O)C1=CN([C@@H]2O[C@H](COP(=O)([O-])OP(=O)([O-])OC[C@H]3O[C@@H](N4C=NC5=C4N=CN=C5N)[C@H](OP(=O)([O-])[O-])[C@@H]3O)[C@@H](O)[C@H]2O)C=CC1
EC numbers: 1.5.1

The same reaction in each source database:
- MetaCyc RXN-14860: sulfonopine + NADP+ + H2O <= S-methyl-L-methionine + pyruvate + NADPH + H+
- ModelSEED rxn45067: H2O + NADP + N-(R-1-carboxyethyl)-S-methyl-S-methionine = NADPH + Pyruvate + H+ + S-Methyl-L-methionine
